TGFB Pathway: A Pharmacological Target in Hepatocellular Carcinoma?
The TGF-β Pathway: A Pharmacological Target in Hepatocellular Carcinoma?. Ester Gonzalez-Sanchez, et al. Cancers (Basel). 2021 Jul;13(13):3248. PMC8268320, F1

TGF-β-mediated signaling in liver cells. (A) Canonical (SMAD-dependent) and non-canonical (non-SMAD) signaling pathways. (B) TGF-β dual role controlling tumor suppressor and protumorigenic responses in hepatocellular carcinoma. Cav-1: Caveolin, ECM: extracellular matrix, GF: Growth Factor, LTBP: latent TGF-β binding proteins, SLC small latent complex, LAP: Latency associated peptide. Figure was created with BioRender.com.

Candidate Homo sapiens genes, from OCR of the figure and alias matching: LAP, SMAD4, SMAD2, SMAD3, NDUFA13, FURIN, TF, CAV1, NOX4, CTNNB1, EGFR, RHO
